One subsystem of Human-GEM, a genome-scale metabolic model of Homo sapiens: 38 reactions and 7 genes.

- FAD + hexacosenoyl-CoA → FADH2 + trans,cis-2,17-hexacosadienoyl-CoA in the peroxisome. acyl-CoA oxidase (hexacosenoyl-CoA) (EC 1.3.3.6), encoded by ACOX3 or ACOX1.
- H2O + trans,cis-2,17-hexacosadienoyl-CoA → 3(S)-hydroxy-hexacosenoyl-CoA in the peroxisome. enoyl-CoA hydratase (trans,cis-2,17-hexacosadienoyl-CoA) (EC 4.2.1.17), encoded by HSD17B4.
- 3(S)-hydroxy-hexacosenoyl-CoA + NAD+ → 3-oxo-hexacosenoyl-CoA + H+ + NADH in the peroxisome. 3-hydroxyacyl-CoA dehydrogenase (3(S)-hydroxy-hexacosenoyl-CoA) (EC 1.1.1.35, 1.1.1.211), encoded by HSD17B4.
- 3-oxo-hexacosenoyl-CoA + CoA → (15Z)-tetracosenoyl-CoA + acetyl-CoA in the peroxisome. acetyl-CoA C-acyltransferase (3-oxo-hexacosenoyl-CoA) (EC 2.3.1.16), encoded by ACAA1 or SCP2.
- (15Z)-tetracosenoyl-CoA + FAD → FADH2 + trans,cis-2,15-tetracosadienoyl-CoA in the peroxisome. acyl-CoA oxidase ((15Z)-tetracosenoyl-CoA) (EC 1.3.3.6), encoded by ACOX3 or ACOX1.
- H2O + trans,cis-2,15-tetracosadienoyl-CoA → 3(S)-hydroxy-cis-15-tetracosaenoyl-CoA in the peroxisome. enoyl-CoA hydratase (trans,cis-2,15-tetracosadienoyl-CoA) (EC 4.2.1.17), encoded by HSD17B4.
- 3(S)-hydroxy-cis-15-tetracosaenoyl-CoA + NAD+ → 3-oxo-cis-15-tetracosaenoyl-CoA + H+ + NADH in the peroxisome. 3-hydroxyacyl-CoA dehydrogenase (3(S)-hydroxy-cis-15-tetracosaenoyl-CoA) (EC 1.1.1.35, 1.1.1.211), encoded by HSD17B4.
- 3-oxo-cis-15-tetracosaenoyl-CoA + CoA → (13Z)-docosenoyl-CoA + acetyl-CoA in the peroxisome. acetyl-CoA C-acyltransferase (3-oxo-cis-15-tetracosaenoyl-CoA) (EC 2.3.1.16), encoded by ACAA1 or SCP2.
- (13Z)-docosenoyl-CoA + FAD → FADH2 + trans,cis-2,13-docosadienoyl-CoA in the peroxisome. acyl-CoA oxidase ((13Z)-docosenoyl-CoA) (EC 1.3.3.6), encoded by ACOX3 or ACOX1.
- H2O + trans,cis-2,13-docosadienoyl-CoA → 3(S)-hydroxy-13-cis-docosenoyl-CoA in the peroxisome. enoyl-CoA hydratase (trans,cis-2,13-docosadienoyl-CoA) (EC 4.2.1.17), encoded by HSD17B4 or EHHADH.
- 3(S)-hydroxy-13-cis-docosenoyl-CoA + NAD+ → 3-oxo-13cis-docosenoyl-CoA + H+ + NADH in the peroxisome. 3-hydroxyacyl-CoA dehydrogenase (3(S)-hydroxy-13-cis-docosenoyl-CoA) (EC 1.1.1.35, 1.1.1.211), encoded by HSD17B4 or EHHADH.
- 3-oxo-13cis-docosenoyl-CoA + CoA → (11Z)-eicosenoyl-CoA + acetyl-CoA in the peroxisome. acetyl-CoA C-acyltransferase (3-oxo-13cis-docosenoyl-CoA) (EC 2.3.1.16), encoded by ACAA1 or SCP2.
- (11Z)-eicosenoyl-CoA + FAD → FADH2 + trans,cis-2,11-eicosadienoyl-CoA in the peroxisome. acyl-CoA oxidase ((11Z)-eicosenoyl-CoA) (EC 1.3.3.6), encoded by ACOX3 or ACOX1.
- H2O + trans,cis-2,11-eicosadienoyl-CoA → 3(S)-hydroxy-11-cis-eicosenoyl-CoA in the peroxisome. enoyl-CoA hydratase (trans,cis-2,11-eicosadienoyl-CoA) (EC 4.2.1.17), encoded by HSD17B4 or EHHADH.
- 3(S)-hydroxy-11-cis-eicosenoyl-CoA + NAD+ → 3-oxo-11-cis-eicosenoyl-CoA + H+ + NADH in the peroxisome. 3-hydroxyacyl-CoA dehydrogenase (3(S)-hydroxy-11-cis-eicosenoyl-CoA) (EC 1.1.1.35, 1.1.1.211), encoded by HSD17B4 or EHHADH.
- 3-oxo-11-cis-eicosenoyl-CoA + CoA → acetyl-CoA + oleoyl-CoA in the peroxisome. acetyl-CoA C-acyltransferase (3-oxo-11-cis-eicosenoyl-CoA) (EC 2.3.1.16), encoded by ACAA1 or SCP2.
- FAD + oleoyl-CoA → FADH2 + trans,cis-octadeca-2,9-dienoyl-CoA in the peroxisome. acyl-CoA oxidase (oleoyl-CoA) (EC 1.3.3.6), encoded by ACOX3 or ACOX1.
- H2O + trans,cis-octadeca-2,9-dienoyl-CoA → (S)-3-hydroxyoleyleoyl-CoA in the peroxisome. enoyl-CoA hydratase (trans,cis-octadeca-2,9-dienoyl-CoA) (EC 4.2.1.17), encoded by HSD17B4 or EHHADH.
- (S)-3-hydroxyoleyleoyl-CoA + NAD+ → 3-oxooleoyl-CoA + H+ + NADH in the peroxisome. 3-hydroxyacyl-CoA dehydrogenase ((S)-3-hydroxyoleyleoyl-CoA) (EC 1.1.1.35, 1.1.1.211), encoded by HSD17B4 or EHHADH.
- 3-oxooleoyl-CoA + CoA → 7-hexadecenoyl-CoA + acetyl-CoA in the peroxisome. acetyl-CoA C-acyltransferase (3-oxooleoyl-CoA) (EC 2.3.1.16), encoded by ACAA1 or SCP2.
- 7-hexadecenoyl-CoA + FAD → FADH2 + trans,cis-hexadeca-2,7-dienoyl-CoA in the peroxisome. acyl-CoA oxidase (7-hexadecenoyl-CoA) (EC 1.3.3.6), encoded by ACOX3 or ACOX1. PMID 1047780, 8973539, 11135616.
- H2O + trans,cis-hexadeca-2,7-dienoyl-CoA → (S)-3-hydroxy-7-hexadecenoyl-CoA in the peroxisome. enoyl-CoA hydratase (trans,cis-hexadeca-2,7-dienoyl-CoA) (EC 4.2.1.17), encoded by HSD17B4 or EHHADH. PMID 9920399, 10407780, 9568246, 7923814.
- (S)-3-hydroxy-7-hexadecenoyl-CoA + NAD+ → 3-oxo-7-hexadecenoyl-CoA + H+ + NADH in the peroxisome. 3-hydroxyacyl-CoA dehydrogenase ((S)-3-hydroxy-7-hexadecenoyl-CoA) (EC 1.1.1.35, 1.1.1.211), encoded by HSD17B4 or EHHADH. PMID 7923814, 8319713, 11427448, 9920399.
- 3-oxo-7-hexadecenoyl-CoA + CoA → 5-tetradecenoyl-CoA + acetyl-CoA in the peroxisome. acetyl-CoA C-acyltransferase (3-oxo-7-hexadecenoyl-CoA) (EC 2.3.1.16), encoded by ACAA1 or SCP2. PMID 7923814, 9920399, 9568246.
- 5-tetradecenoyl-CoA + FAD → FADH2 + trans,cis-myristo-2,5-dienoyl-CoA in the peroxisome. acyl-CoA oxidase (5-tetradecenoyl-CoA) (EC 1.3.3.6), encoded by ACOX3 or ACOX1. PMID 1047780, 8973539, 11135616.
- H2O + trans,cis-myristo-2,5-dienoyl-CoA → cis-(3S)-hydroxytetradec-5-enoyl-CoA in the peroxisome. enoyl-CoA hydratase (trans,cis-myristo-2,5-dienoyl-CoA) (EC 4.2.1.17), encoded by HSD17B4 or EHHADH. PMID 9568246, 7923814, 9920399, 10407780.
- cis-(3S)-hydroxytetradec-5-enoyl-CoA + NAD+ → 3-oxomyrist-5-enoyl-CoA + H+ + NADH in the peroxisome. 3-hydroxyacyl-CoA dehydrogenase (cis-(3S)-hydroxytetradec-5-enoyl-CoA) (EC 1.1.1.35, 1.1.1.211), encoded by HSD17B4 or EHHADH. PMID 8319713, 11427448, 9920399, 7923814.
- 3-oxomyrist-5-enoyl-CoA + CoA → (3Z)-dodecenoyl-CoA + acetyl-CoA in the peroxisome. acetyl-CoA C-acyltransferase (3-oxomyrist-5-enoyl-CoA) (EC 2.3.1.16), encoded by ACAA1 or SCP2. PMID 9920399, 9568246, 7923814.
- (2E)-dodecenoyl-CoA ⇌ (3Z)-dodecenoyl-CoA in the peroxisome. 3-cis-Dodecenoyl-CoA delta3-cis-delta2-trans-isomerase (EC 5.3.3.8), encoded by ECI2 or EHHADH. PMID 8486162.
- (2E)-dodecenoyl-CoA ⇌ (5Z)-dodecenoyl-CoA in the peroxisome. Delta(3)-Delta(2)-enoyl-CoA isomerase ((2E)-dodecenoyl-CoA) (EC 5.3.3.8), encoded by ECI2 or EHHADH.
- FAD + palmitoleoyl-CoA ⇌ FADH2 + trans,cis-hexadeca-2,9-dienoyl-CoA in the peroxisome. acyl-CoA oxidase (palmitoleoyl-CoA) (EC 1.3.3.6), encoded by ACOX3 or ACOX1. PMID 1047780, 11135616, 8973539.
- H2O + trans,cis-hexadeca-2,9-dienoyl-CoA → (S)-3-hydroxypalmitoleoyl-CoA in the peroxisome. enoyl-CoA hydratase (trans,cis-hexadeca-2,9-dienoyl-CoA) (EC 4.2.1.17), encoded by HSD17B4 or EHHADH. PMID 9920399, 10407780, 9568246, 7923814.
- (S)-3-hydroxypalmitoleoyl-CoA + NAD+ → 3-oxopalmitoleoyl-CoA + H+ + NADH in the peroxisome. 3-hydroxyacyl-CoA dehydrogenase ((S)-3-hydroxypalmitoleoyl-CoA) (EC 1.1.1.35, 1.1.1.211), encoded by HSD17B4 or EHHADH. PMID 7923814, 8319713, 11427448, 9920399.
- 3-oxopalmitoleoyl-CoA + CoA → (7Z)-tetradecenoyl-CoA + acetyl-CoA in the peroxisome. acetyl-CoA C-acyltransferase (3-oxopalmitoleoyl-CoA) (EC 2.3.1.16), encoded by ACAA1 or SCP2. PMID 7923814, 9920399, 9568246.
- (7Z)-tetradecenoyl-CoA + FAD ⇌ FADH2 + trans,cis-myristo-2,7-dienoyl-CoA in the peroxisome. acyl-CoA oxidase ((7Z)-tetradecenoyl-CoA) (EC 1.3.3.6), encoded by ACOX3 or ACOX1. PMID 1047780, 11135616, 8973539.
- H2O + trans,cis-myristo-2,7-dienoyl-CoA → cis-(3S)-hydroxytetradec-7-enoyl-CoA in the peroxisome. enoyl-CoA hydratase (trans,cis-myristo-2,7-dienoyl-CoA) (EC 4.2.1.17), encoded by HSD17B4 or EHHADH. PMID 9568246, 7923814, 9920399, 10407780.
- cis-(3S)-hydroxytetradec-7-enoyl-CoA + NAD+ → 3-oxomyrist-7-enoyl-CoA + H+ + NADH in the peroxisome. 3-hydroxyacyl-CoA dehydrogenase (cis-(3S)-hydroxytetradec-7-enoyl-CoA) (EC 1.1.1.35, 1.1.1.211), encoded by HSD17B4 or EHHADH. PMID 8319713, 11427448, 9920399, 7923814.
- 3-oxomyrist-7-enoyl-CoA + CoA → (5Z)-dodecenoyl-CoA + acetyl-CoA in the peroxisome. acetyl-CoA C-acyltransferase (3-oxomyrist-7-enoyl-CoA) (EC 2.3.1.16), encoded by ACAA1 or SCP2. PMID 9920399, 9568246, 7923814.

Genes: ACOX3, ACOX1, HSD17B4, ACAA1, SCP2, EHHADH, ECI2

Subsystem: Beta oxidation of unsaturated fatty acids (n-9) (peroxisomal)